Organism: Homo sapiens
Source: PhosphoSitePlus regulatory sites

Modified sites with a known effect (1):
- S1158 phosphorylation: ENGTQTPsPPSEK__ | function: activity, induced | process: cell adhesion, induced | note: inside-out activation, phagocytosis | PMID 24129562

Protein: ITGAX (integrin subunit alpha X)
Protein type: Membrane protein, integral; Motility/polarity/chemotaxis
UniProt: P20702
